# ZNF198-SUMO1 complex

Organism: Homo sapiens
Source: CORUM
Cell line: HEK293 cells
Purification: two hybrid; coimmunoprecipitation
Reference: PMID 17027752

The results show that ZNF198 is covalently modified by SUMO-1.

Subunits (2):
- SUMO1 (small ubiquitin like modifier 1): Small ubiquitin-related modifier 1
- ZMYM2 (zinc finger MYM-type containing 2): Zinc finger MYM-type protein 2

Functions: nucleus; regulation of DNA-templated transcription; regulation of RNA biosynthetic process
Disease: ZMYM2 is involved in myeloproliferative disorder.
